RHEA:50556: prostaglandin D2 = prostaglandin J2 + H2O

Left side:
- prostaglandin D2 [prostaglandin D2(1−)]: CHEBI:57406; formula C20H31O5, charge -1; SMILES CCCCC[C@H](O)/C=C/[C@H]1C(=O)C[C@H](O)[C@@H]1C/C=C\CCCC(=O)[O-]
Right side:
- prostaglandin J2 [prostaglandin J2(1−)]: CHEBI:133396; formula C20H29O4, charge -1; SMILES CCCCC[C@H](O)/C=C/[C@H]1C(=O)C=C[C@@H]1C/C=C\CCCC(=O)[O-]
- H2O [water]: CHEBI:15377; formula H2O, charge 0; SMILES O
Reaction SMILES (left to right): CCCCC[C@H](O)/C=C/[C@H]1C(=O)C[C@H](O)[C@@H]1C/C=C\CCCC(=O)[O-]>>CCCCC[C@H](O)/C=C/[C@H]1C(=O)C=C[C@@H]1C/C=C\CCCC(=O)[O-].[H]O[H]
Status: approved, chemically balanced.
Cross-references: Reactome R-HSA-2161733.4

Literature: PMID:11301410, PMID:20014793, PMID:23973622, PMID:12975467, PMID:11786541
